MNXR186280: alpha-linolenate delta6-desaturase

Reaction: (6Z,9Z,12Z,15Z)-octadecatetraenoyl-containing glycerolipid (MNXM146019) + 2 FERRICYTOCHROME-B5 (MNXM726595) + 2 H2O (WATER) = (9Z,12Z,15Z)-octadecatrienoyl-containing glycerolipid (MNXM15936) + 2 FERROCYTOCHROME-B5 (MNXM726613) + O2 (MNXM735438)
Not balanced or not checked.
EC numbers: 1.14.19.47 (acyl-lipid (9-3)-desaturase)

The same reaction in each source database:
- ModelSEED rxn45396 (alpha-linolenate delta6-desaturase): O2 + 2 H+ + Alpha-linolenoyl-groups + 2 FERROCYTOCHROME-B5 = 2 H2O + 2 FERRICYTOCHROME-B5 + CPD-17278
